3-Oxotetradecanoyl-CoA (cpd12689) in ModelSEED biochemistry

formula C35H56N7O18P3S, charge -4, mass 988.0; SMILES CCCCCCCCCCCC(=O)CC(=O)SCCNC(=O)CCNC(=O)[C@H](O)C(C)(C)COP(=O)([O-])OP(=O)([O-])OC[C@H]1O[C@@H](n2cnc3c(N)ncnc32)[C@H](O)[C@@H]1OP(=O)([O-])[O-]; InChIKey IQNFBGHLIVBNOU-QSGBVPJFSA-J

Synonyms: 3'-phosphonatoadenosine 5'-{3-[(3R)-3-hydroxy-2,2-dimethyl-4-oxo-4-{[3-oxo-3-({2-[(3-oxotetradecanoyl)sulfanyl]ethyl}amino)propyl]amino}butyl] diphosphate}; 3-oxo-myristoyl-CoA; 3-oxo-myristoyl-CoA(4-); 3-oxomyristoyl-CoA; 3-oxomyristoyl-CoA(4-)

KEGG C05261; MetaCyc CPD-10284; ChEBI 62543; BiGG 3otdcoa

Formed in:
- Acetyl-CoA + Lauroyl-CoA <=> CoA + 3-Oxotetradecanoyl-CoA (rxn06510, EC 2.3.1.16)
- NAD + (S)-3-Hydroxytetradecanoyl-CoA <=> NADH + H+ + 3-Oxotetradecanoyl-CoA (rxn06777, EC 1.1.1.211, 1.1.1.35)
- NAD + (S)-3-hydroxytetradecanoyl-CoA <=> NADH + H+ + 3-Oxotetradecanoyl-CoA (rxn16868)
- H+ + Malonyl-CoA + Lauroyl-CoA <=> CoA + CO2 + 3-Oxotetradecanoyl-CoA (rxn25735, EC 2.3.1.-)
- 3-Oxotetradecanoyl-CoA [inside] <=> 3-Oxotetradecanoyl-CoA [outside] (rxn33655)
Consumed in:
- NADPH + H+ + 3-Oxotetradecanoyl-CoA <=> NADP + (R)-3-hydroxytetradecanoyl-coa (rxn12769, EC 1.1.1.36)
- H2O + 3-Oxotetradecanoyl-CoA => CoA + H+ + 3-oxo-myristate (rxn22038, EC 3.1.2.-)